Organism: Paracidovorax citrulli (strain AAC00-1) (Acidovorax citrulli)

Sub-pathway: lipid IV(A) from (3R)-3-hydroxytetradecanoyl-[acyl-carrier-protein] and UDP-N-acetyl-alpha-D-glucosamine
Step 1 of 6: Acyl-[acyl-carrier-protein]--UDP-N-acetylglucosamine O-acyltransferase, gene lpxA (Aave_1835), UniProt A1TN81, EC 2.3.1.129
  a (3R)-hydroxyacyl-[ACP] + UDP-N-acetyl-alpha-D-glucosamine = a UDP-3-O-[(3R)-3-hydroxyacyl]-N-acetyl-alpha-D-glucosamine + holo-[ACP] [RHEA:67812]
  Location: Cytoplasm
  Function: Involved in the biosynthesis of lipid A, a phosphorylated glycolipid that anchors the lipopolysaccharide to the outer membrane of the cell.
  Evidence for the pathway: by sequence model
Step 2 of 6: UDP-3-O-acyl-N-acetylglucosamine deacetylase, gene lpxC (Aave_0827), UniProt A1TKD7, EC 3.5.1.108
  a UDP-3-O-[(3R)-3-hydroxyacyl]-N-acetyl-alpha-D-glucosamine + H2O = a UDP-3-O-[(3R)-3-hydroxyacyl]-alpha-D-glucosamine + acetate [RHEA:67816]
  Cofactors: Zn(2+)
  Function: Catalyzes the hydrolysis of UDP-3-O-myristoyl-N-acetylglucosamine to form UDP-3-O-myristoylglucosamine and acetate, the committed step in lipid A biosynthesis.
  Evidence for the pathway: by sequence model

Pathway: lipid IV(A) biosynthesis (glycolipid biosynthesis) in Paracidovorax citrulli (strain AAC00-1) (Acidovorax citrulli).
